Automatic matches of the figure's words to Homo sapiens gene names (unchecked): PTEN, IRS2, APC
Automatic matches of the figure's words to Mus musculus gene names (unchecked): Pten, Irs2, Apc

Caption: Schematic diagram showing the positive feedback loop between Hippo-YAP/TAZ and IRS2-AKT signaling in the DKO livers. Hyperactive YAP/TAZ in the impaired Hippo pathway resulted in the induction of IRS2, leading to amplification of AKT activity in the absence of PTEN. The hepatocyte containing a hyperactive AKT promotes de novo lipogenesis and subsequent hepatic steatosis.
Paper: Insulin receptor substrate 2: a bridge between Hippo and AKT pathways. Sun-Hye Jeong, et al. BMB Rep. 2018 May;51(5):209-210. PMC5988573, F1
Pathway figure: Schematic diagram showing the positive feedback loop between Hippo-YAP/TAZ and IRS2-AKT signaling in the DKO livers
